A KEGG ortholog group

## Diseases
- Bleeding disorder platelet-type (H01235)

## Functional classification
- KEGG Orthology (KO) > Brite Hierarchies > Protein families: genetic information processing > Ribosome biogenesis
- Ribosome biogenesis > Eukaryotic type > Other ribosome biogenesis factors

Name of this ortholog: protein SLFN14
KEGG ortholog K24445
Symbol: SLFN14
EC: 3.1.-.-

## Genes in model organisms
- Homo sapiens (human): SLFN14
- Mus musculus (house mouse): Slfn14
- Rattus norvegicus (rat): Slfn14

## References
- Su W et al. Identification of Two Mutations in PCDHGA4 and SLFN14 Genes in an Atrial Septal Defect Family. Curr Med Sci 38:989-996 (2018) doi:10.1007/s11596-018-1974-2
